Organism: Homo sapiens

Receptors in cell-cell communication lists:
1. PDGFRB (Platelet-derived growth factor receptor beta): listed by Baccin 2019 (via LIANA), CellCall (via LIANA), CellChatDB (via LIANA), CellChatDB v2, CellPhoneDB (via LIANA), CellPhoneDB v5, CellTalkDB, Cellinker (via LIANA), ConnectomeDB2025, EMBRACE (via LIANA), HPMR (via LIANA), ICELLNET (via LIANA), ICELLNET v2, LRdb, NicheNet v1, NicheNet v2, OmniPath ligrecextra, Pavlicev 2017, Qiao 2014, Ramilowski 2015, Raredon 2019, connectomeDB2020, iTALK; PDGF signalling; secreted signaling; Signaling by Platelet-derived growth factor; ligand-receptor; Cytokine: RTK; secreted ligand; inferred from the human pair; literature supported; stimulation; growth factor; PDGF; PMID 15207812, 15207811, 9739761, 2850496, 11903042, 11297552, 17981115, 28267575, 7679113, 20534510, 10806482, 30150707, 20577048, 16189514, 11331882
2. PDGFRA (Platelet-derived growth factor receptor alpha): listed by Baccin 2019 (via LIANA), CellCall (via LIANA), CellChatDB (via LIANA), CellChatDB v2, CellPhoneDB (via LIANA), CellPhoneDB v5, CellTalkDB, Cellinker (via LIANA), ConnectomeDB2025, EMBRACE (via LIANA), ICELLNET (via LIANA), ICELLNET v2, Kirouac 2010 (via LIANA), LRdb, NicheNet v1, NicheNet v2, OmniPath ligrecextra, Pavlicev 2017, Qiao 2014, Ramilowski 2015, connectomeDB2020, iTALK; PDGF signalling; secreted signaling; Signaling by Platelet-derived growth factor; ligand-receptor; Cytokine: RTK; secreted ligand; literature supported; stimulation; growth factor; PMID 15207812, 15207811, 9739761, 2544881, 11297552, 28267575, 7679113, 15767546, 21071413, 9677323, 10806482, 16189514, 11331882, 18988627, 11803579, 23331499
3. LRP1 (Prolow-density lipoprotein receptor-related protein 1): listed by CellPhoneDB (via LIANA), CellTalkDB, Cellinker (via LIANA), ConnectomeDB2025, EMBRACE (via LIANA), LIANA consensus, LRdb, NicheNet v1, NicheNet v2, OmniPath ligrecextra, Qiao 2014, Ramilowski 2015, connectomeDB2020, iTALK; secreted ligand; literature supported; predicted; growth factor; PMID 11854294
4. ART1 (GPI-linked NAD(P)(+)--arginine ADP-ribosyltransferase 1): listed by Baccin 2019 (via LIANA), CellTalkDB, Cellinker (via LIANA), EMBRACE (via LIANA), LIANA consensus, LRdb, OmniPath ligrecextra, Ramilowski 2015, connectomeDB2020, iTALK; secreted ligand; literature supported; growth factor; PMID 11498506
5. ITGAV (Integrin alpha-V): listed by CellTalkDB, EMBRACE (via LIANA), LIANA consensus, LRdb, OmniPath ligrecextra, Ramilowski 2015, iTALK; putative; growth factor; PMID 32196115
6. S1PR1 (Sphingosine 1-phosphate receptor 1): listed by CellTalkDB, EMBRACE (via LIANA), LIANA consensus, LRdb, OmniPath ligrecextra, Ramilowski 2015, iTALK; putative; growth factor; PMID 32196115
7. PDGFRA+PDGFRB: listed by CellPhoneDB (via LIANA), CellPhoneDB v5, LIANA consensus, OmniPath ligrecextra; Signaling by Platelet-derived growth factor; ligand-receptor
8. ADGRV1 (Adhesion G protein-coupled receptor V1): listed by CellPhoneDB (via LIANA), LIANA consensus
9. LYVE1 (Lymphatic vessel endothelial hyaluronic acid receptor 1): listed by NicheNet v1; predicted
10. NRP1 (Neuropilin-1): listed by NicheNet v1; predicted
11. PIK3CB (Phosphatidylinositol 4,5-bisphosphate 3-kinase catalytic subunit beta isoform): listed by NicheNet v1; predicted

Ligand: PDGFB
Protein name: Platelet-derived growth factor subunit B